glutaryl-CoA degradation (MetaCyc pathway; reactions matched in BKMS-react)

- acetyl-CoA C-myristoyltransferase (EC 2.3.1.155) [Homo sapiens SCP2, ACAA1; Mus musculus Scp2, Acaa1a, Acaa1b]; acetyl-CoA C-acyltransferase (EC 2.3.1.16) [Homo sapiens HADHB, SCP2, ACAA1, ACAA2; Mus musculus Hadhb, Scp2, Acaa1a, Acaa1b, Acaa2; Saccharomyces cerevisiae S288C POT1; Escherichia coli K-12 fadA, fadI; Arabidopsis thaliana KAT1, PED1, KAT5; Bacillus subtilis subsp. subtilis str. 168 fadA]; [acyl-carrier-protein] S-acetyltransferase (EC 2.3.1.38) [Homo sapiens FASN; Mus musculus Fasn; Saccharomyces cerevisiae S288C FAS1]; acetyl-CoA C-acetyltransferase (EC 2.3.1.9) [Homo sapiens ACAT2, ACAA1, ACAT1, ACAA2; Mus musculus Acat2, Acaa1a, Acaa1b, Acat1, Acaa2; Saccharomyces cerevisiae S288C ERG10; Escherichia coli K-12 atoB, yqeF; Arabidopsis thaliana ACCT1, ACCT2; Bacillus subtilis subsp. subtilis str. 168 mmgA]; hydroxymethylglutaryl-CoA reductase (NADPH) (EC 1.1.1.34) [Homo sapiens HMGCR; Mus musculus Hmgcr; Saccharomyces cerevisiae S288C HMG1, HMG2; Arabidopsis thaliana HMG1, HMG2]: 2 acetyl-CoA = CoA + acetoacetyl-CoA
   note: natural substrates
   ids: KEGG R00238; MetaCyc ACETYL-COA-ACETYLTRANSFER-RXN; SABIO-RK 531; BRENDA BR44092
- 3-hydroxypropionyl-CoA dehydratase (EC 4.2.1.116); short-chain-enoyl-CoA hydratase (EC 4.2.1.150); enoyl-CoA hydratase (EC 4.2.1.17) [Homo sapiens HADHA, ECHS1, EHHADH; Mus musculus Hadha, Echs1, Ehhadh; Escherichia coli K-12 fadB, fadJ, paaF; Arabidopsis thaliana AIM1, ECHIA, At4g16800, MFP2; Bacillus subtilis subsp. subtilis str. 168 fadB]; medium-chain acyl-CoA dehydrogenase (EC 1.3.8.7) [Homo sapiens ACAD9, ACADL, ACADM; Mus musculus Acad9, Acadl, Acadm; Escherichia coli K-12 fadE]: a short-chain (3S)-3-hydroxyacyl-CoA = a short-chain trans-2-enoyl-CoA + H2O
   note: natural substrates
   ids: KEGG R03026; MetaCyc RXN-11667,RXN-15014; SABIO-RK 2876; BRENDA BR51003
- 3-hydroxybutyryl-CoA dehydrogenase (EC 1.1.1.157) [Bacillus subtilis subsp. subtilis str. 168 mmgB]; 3-hydroxy-2-methylbutyryl-CoA dehydrogenase (EC 1.1.1.178) [Homo sapiens HSD17B10; Mus musculus Hsd17b10]; 3-hydroxyacyl-CoA dehydrogenase (EC 1.1.1.35) [Homo sapiens EHHADH, HSD17B10, HADH; Mus musculus Ehhadh, Hsd17b10, Hadh; Escherichia coli K-12 fadB, fadJ; Arabidopsis thaliana AIM1, MFP2; Bacillus subtilis subsp. subtilis str. 168 fadN]; acetoacetyl-CoA reductase (EC 1.1.1.36): (S)-3-hydroxybutyryl-CoA + NAD+ = acetoacetyl-CoA + NADH
   note: natural substrates
   ids: KEGG R01975; MetaCyc RXN-11662; SABIO-RK 2018; BRENDA BS188053
- no enzyme assigned: glutaryl-CoA + oxidized electron-transfer flavoprotein + H+ = (E)-glutaconyl-CoA + reduced electron-transfer flavoprotein
   note: natural substrates, generic, protein
   ids: MetaCyc GLUTARYL-COA-DEHYDROG-RXN
- glutaryl-CoA dehydrogenase (ETF) (EC 1.3.8.6) [Homo sapiens GCDH; Mus musculus Gcdh]; no enzyme assigned; methylcrotonoyl-CoA carboxylase (EC 6.4.1.4) [Homo sapiens MCCC1, MCCC2; Mus musculus Mccc1, Mccc2; Arabidopsis thaliana MCCA, MCCB]; glutaconyl-CoA decarboxylase (EC 7.2.4.5): (E)-glutaconyl-CoA = crotonyl-CoA + CO2
   note: following after R10074 (ec 1.3.8.6)   requires Na+ and acts as a sodium pump (ec 7.2.4.5); natural substrates
   ids: KEGG R03028; MetaCyc GLUTACONYL-COA-DECARBOXYLASE-RXN; SABIO-RK 2878; BRENDA BR50094
Gene names in square brackets are Swiss-Prot proteins with that EC number.